EC 2.4.1.66: procollagen glucosyltransferase (BRENDA) (part 1 of 3)
Reaction: UDP-glucose + (2S,5R)-5-O-(beta-D-galactosyl)-5-hydroxy-L-lysine-[procollagen] = UDP + (2S,5R)-5-O-[alpha-D-glucosyl-(1->2)-beta-D-galactosyl]-5-hydroxy-L-lysine-[procollagen]
Class: Transferases > Glycosyltransferases > Hexosyltransferases
Synonyms: collagen glucosyltransferase, collagen hydroxylysyl glucosyltransferase, galactosylhydroxylysine glucosyltransferase, galactosylhydroxylysyl glucosyltransferase, GGT, glucosyltransferase, uridine diphosphoglucose-collagen, LH3, lysyl hydroxylase, lysyl hydroxylase 3, More, PLOD3, UDP-glucose-collagen glucosyltransferase, UDP-glucose:galactosylhydroxylysine-collagen glucosyltransferase, uridine diphosphoglucose-collagen glucosyltransferase
KEGG pathways: Other types of O-glycan biosynthesis
MetaCyc pathways: procollagen hydroxylation and glycosylation

Protein:
- Cavia porcellus, Gallus gallus, Homo sapiens, Rattus norvegicus, Caenorhabditis elegans, Mus musculus [Kivirikko 1982, Rautavuoma 2002, Wang 2002a, Carnicero 1981, Butler 1966, Bortolato 1992, Bortolato 1991, Chang 1982, Myllylä 1979, Anttinen 1976, Barber 1971, Leunis 1980, Smith 1977, Wang 2002b, Ruotsalainen 2006, Salo 2006, Salo 2008, Risteli 2009, Sricholpech 2012, Wang 2012, Dayer 2015, Watt 2015, Risteli 2014]
- calf; Bos taurus [Kivirikko 1982, Henkel 1975]
- male Sprague-Dawley rats, 10 weeks old; Rattus norvegicus [Han 1995]
- male embryonic; Cavia porcellus [Bosmann 1968]
- white Leghorn chicken; Gallus gallus [Risteli 1976, Myllylä 1975, Myllylä 1976, Anttinen 1978, Myllylä 1977]
- fgLH3 (A5A6S2) (tiger puffer); Takifugu rubripes [Tsukamoto 2013]
- PLOD3 (O60568); Homo sapiens [Risteli 2009, Wang 2009]
- PLOD3 (O60568) (PLOD3 (O60568): multifunctional, cataylzes reactions of EC 1.14.11.4, EC 2.4.1.50, EC 2.4.1.66); Homo sapiens [Scietti 2018]
- Plod3 (Q9R0E1) (LH3 gene Plod3 with LH and GGT activity); Mus musculus [Ruotsalainen 2001]

Reaction and mechanism:
- UDP-alpha-D-glucose + [procollagen]-(5R)-5-O-(beta-D-galactosyl)-5-hydroxy-L-lysine = UDP + [procollagen]-(5R)-5-O-[alpha-D-glucosyl-(1->2)-beta-D-galactosyl]-5-hydroxy-L-lysine (ordered mechanism); Gallus gallus [Myllylä 1979]
- UDP-alpha-D-glucose + [procollagen]-(5R)-5-O-(beta-D-galactosyl)-5-hydroxy-L-lysine = UDP + [procollagen]-(5R)-5-O-[alpha-D-glucosyl-(1->2)-beta-D-galactosyl]-5-hydroxy-L-lysine (reaction mechanism); Gallus gallus, Homo sapiens [Kivirikko 1982, Smith 1977]
- UDP-alpha-D-glucose + [procollagen]-(5R)-5-O-(beta-D-galactosyl)-5-hydroxy-L-lysine = UDP + [procollagen]-(5R)-5-O-[alpha-D-glucosyl-(1->2)-beta-D-galactosyl]-5-hydroxy-L-lysine (sequential ordered mechanism); Gallus gallus [Bortolato 1992]

Natural substrates and products:
- the reduction of the galactosylhydroxylysyl glucosyltransferase activity of LH3 disrupts the localization of type IV collagen, and thus the formation of basement membranes during mouse embryogenesis leading to lethality at embryonic day 9.5-14.5. Survival of hypomorphic embryos and the formation of the basement membrane are directly correlated with the level of galactosylhydroxylysyl glucosyltransferase activity. An LH3-knockout mouse lacks galactosylhydroxylysyl glucosyltransferase. Lysyl hydroxylase 3 is the main molecule responsible for galactosylhydroxylysyl glucosyltransferase activity. Galactosylhydroxylysyl glucosyltransferase is essential for the formation of the basement membrane; Mus musculus [Ruotsalainen 2006]
- there must be an additional glucosyltransferase to LH3 that is responsible for most of the collagen glucosylation in vivo; Homo sapiens [Rautavuoma 2002]
- UDP-alpha-D-glucose + [procollagen]-(5R)-5-O-(beta-D-galactosyl)-5-hydroxy-L-lysine -> UDP + [procollagen]-(5R)-5-O-[alpha-D-glucosyl-(1->2)-beta-D-galactosyl]-5-hydroxy-L-lysine; Homo sapiens [Scietti 2018]
- UDP-glucose + (2S,5R)-5-O-(beta-D-galactosyl)-5-hydroxy-L-lysine-[procollagen] -> UDP + (2S,5R)-5-O-[alpha-D-glucosyl-(1->2)-beta-D-galactosyl]-5-hydroxy-L-lysine-[procollagen]; Homo sapiens [Watt 2015, Risteli 2014]
- UDP-glucose + 5-(D-galactosyloxy)-L-lysine-procollagen -> UDP + 1,2-D-glucosyl-5-D-(galactosyloxy)-L-lysine-procollagen (glycosylation in the course of procollagen and collagen biosynthesis, carbohydrate attachment is an essential step in the protocollagen biosynthesis, postribosomal modification); Bos taurus [Henkel 1975]
- UDP-glucose + 5-(D-galactosyloxy)-L-lysine-procollagen -> UDP + 1,2-D-glucosyl-5-D-(galactosyloxy)-L-lysine-procollagen (intracellular enzyme of collagen biosynthesis); Gallus gallus [Myllylä 1979]
- UDP-glucose + 5-(D-galactosyloxy)-L-lysine-procollagen -> UDP + 1,2-D-glucosyl-5-D-(galactosyloxy)-L-lysine-procollagen (involved in collagen biosynthesis); Gallus gallus, Cavia porcellus, Homo sapiens, Rattus norvegicus, Bos taurus [Kivirikko 1982, Anttinen 1978]
- UDP-glucose + 5-(D-galactosyloxy)-L-lysine-procollagen -> UDP + 1,2-D-glucosyl-5-D-(galactosyloxy)-L-lysine-procollagen (marker enzyme of collagen biosynthesis); Rattus norvegicus [Han 1995]
- UDP-glucose + 5-(D-galactosyloxy)-L-lysine-procollagen -> UDP + 1,2-D-glucosyl-5-D-(galactosyloxy)-L-lysine-procollagen (may play a major role in the mechanism of platelet:collagen adhesion); Homo sapiens [Barber 1971]
- UDP-glucose + 5-(D-galactosyloxy)-L-lysine-procollagen -> UDP + 1,2-D-glucosyl-5-D-(galactosyloxy)-L-lysine-procollagen (posttranslational modification of collagen); Homo sapiens, Rattus norvegicus, Caenorhabditis elegans [Kivirikko 1982, Wang 2002a, Carnicero 1981, Han 1995, Wang 2002b]
- UDP-glucose + 5-(D-galactosyloxy)-L-lysine-procollagen -> UDP + 1,2-D-glucosyl-5-D-(galactosyloxy)-L-lysine-procollagen (probably postribosomal, attachment of galactose and glucose to hydroxylysine in collagen could conceivably function as part of the control mechanism signaling completion of the molecule and initiating its release); Cavia porcellus [Bosmann 1968]
- UDP-glucose + 5-(D-galactosyloxy)-L-lysine-procollagen -> UDP + 1,2-D-glucosyl-5-D-(galactosyloxy)-L-lysine-procollagen (together with EC 2.4.1.50 involved in biosynthesis of glucosylgalactosylhydroxylysine units in collagens, basement membranes and certain serum glycoproteins); Homo sapiens [Kivirikko 1982, Carnicero 1981]
- UDP-glucose + type VII collagen -> ?; Homo sapiens [Watt 2015]

Substrates and products:
- C-144 and L-208 are important for the catalytic activity of GGT, DXD-like motif is required for activity, no GGT activity in LH1 and LH2; Homo sapiens [Wang 2002a]
- GGT and GT activities reside in the N-terminal 30.4 kDa structural domain fragment A of LH3, which plays no role in hydroxylase activity, only trace amounts of GT activity of LH3; Homo sapiens [Rautavuoma 2002]
- lysyl hydroxylase 3 is a post-translational modification enzyme with lysyl hydroxylase collagen galactosyltransferase, and glucosyltransferase activities; Homo sapiens [Wang 2012]
- lysyl hydroxylase and collagen glucosyltransferase activities are associated with the same gene product, the amino acids important for the GGT activity are located in the N-terminal part of LH/GGT protein separate from the C-terminal LH active site, C-132 and L-196 are important for the catalytic activity of GGT; Caenorhabditis elegans [Wang 2002a]
- multifunctional lysyl hydroxylase isoform 3, LH3 protein, possesses lysyl hydroxylase and collagen glucosyltransferase activities; Homo sapiens [Wang 2002a]
- multifunctional lysyl hydroxylase isoform 3, LH3 protein, possesses lysyl hydroxylase, collagen glucosyltransferase and galactosyltransferase activities; Homo sapiens [Rautavuoma 2002, Wang 2002b]
- multifunctional lysyl hydroxylase possesses lysyl hydroxylase, collagen glucosyltransferase and galactosyltransferase activities; Caenorhabditis elegans [Wang 2002b]
- no substrates: hydroxylysyl- or glucosylgalactosyl hydroxylysyl-residues; Gallus gallus [Kivirikko 1982]
- not: ADPglucose; Gallus gallus, Homo sapiens [Myllylä 1977, Smith 1977]
- not: GDPglucose; Homo sapiens [Smith 1977]
- not: UDP-N-acetylglucosamine and UDP-N-acetylgalactosamine; Gallus gallus [Myllylä 1977]
- not: bovine and ovine submaxillary glycoprotein, ovalbumin, ceruloplasmin, human albumin, fibrinogen, haptoglobin, deaminated collagen, very poor glucosyl donors: UDPgalactose, ADPglucose; Homo sapiens [Barber 1971]
- not: casein, chondroitin sulfate, ovomucoid, alpha1-glycoprotein, alpha-lactalbumin, thyroglobulin; Gallus gallus [Anttinen 1978]
- not: glucose free bovine glomerular basement membranes, calf thyroglobulin, galactose; Homo sapiens [Carnicero 1981]
- not: ovalbumin, transferrin, fetuin; Gallus gallus, Homo sapiens [Anttinen 1978, Barber 1971]
- not: porcine submaxillary glycoprotein, galactose, galactosamine, N-acetylgalactosamine; Cavia porcellus [Bosmann 1968]
- the amino acids important for the GGT activity are located in the N-terminal part of LH3/GGT protein separate from the C-terminal LH active site; Homo sapiens [Wang 2002a, Wang 2002b]
- the enzyme displays lysyl hydroxylase as well as galactosyl- and glucosyltransferase activity; Homo sapiens [Dayer 2015]
- multifunctional lysyl hydroxylase isoform 3, LH3 protein, possesses lysyl hydroxylase and collagen glucosyltransferase activities; products: (not stated); Mus musculus [Ruotsalainen 2001]
- TDP-glucose + D-galactosylhydroxylysine -> TDP + 1,2-D-glucosyl-D-galactosylhydroxylysine (soluble enzyme, glucosylation at 60% of the rate of UDP-glucose); Homo sapiens [Smith 1977]
- UDP-alpha-D-glucose + [procollagen]-(5R)-5-O-(beta-D-galactosyl)-5-hydroxy-L-lysine -> UDP + [procollagen]-(5R)-5-O-[alpha-D-glucosyl-(1->2)-beta-D-galactosyl]-5-hydroxy-L-lysine (human lysyl hydroxylase 3 (LH3/PLOD3) is a multifunctional collagen lysyl hydroxylase and glycosyltransferase LH3. Two distinct catalytic sites at the N- and C-terminal boundaries of each monomer are separated by an accessory domain. Collagen glucosyltransferase (EC 2.4.1.66) and procollagen galactosyltransferase (EC 2.4.1.50) activities localize at the N-terminus of the enzyme, whereas the lysyl hydroxylase activity (EC 1.14.11.4) is segregated at the LH3 C-terminus); Homo sapiens [Scietti 2018]
- UDP-alpha-D-glucose + calf skin collagen -> ?; Homo sapiens [Carnicero 1981]
- UDP-alpha-D-glucose + collagen -> ?; Bos taurus [Henkel 1975]
- UDP-alpha-D-glucose + galactosylhydroxylysyl residues in a calf skin gelatin -> UDP + glucosylgalactosylhydroxylysyl residues in a calf skin gelatin; Mus musculus [Salo 2006]
- UDP-glucose + 5-(D-galactosyloxy)-L-lysine-procollagen -> UDP + 1,2-D-glucosyl-5-D-(galactosyloxy)-L-lysine-procollagen; Homo sapiens, Mus musculus [Leunis 1980, Sricholpech 2012]
- UDP-glucose + 5-(D-galactosyloxy)-L-lysine-procollagen -> UDP + 1,2-D-glucosyl-5-D-(galactosyloxy)-L-lysine-procollagen (absolute requirement: free epsilon-amino group in hydroxylysyl-residues); Gallus gallus, Cavia porcellus, Homo sapiens, Rattus norvegicus, Bos taurus [Kivirikko 1982]
- UDP-glucose + 5-(D-galactosyloxy)-L-lysine-procollagen -> UDP + 1,2-D-glucosyl-5-D-(galactosyloxy)-L-lysine-procollagen (acceptor specificity); Gallus gallus, Cavia porcellus, Homo sapiens, Rattus norvegicus, Bos taurus [Kivirikko 1982]
- UDP-glucose + 5-(D-galactosyloxy)-L-lysine-procollagen -> UDP + 1,2-D-glucosyl-5-D-(galactosyloxy)-L-lysine-procollagen (acceptor specificity; product: product is glucosylgalactosylhydroxylysine-collagen); Gallus gallus [Anttinen 1978]
- UDP-glucose + 5-(D-galactosyloxy)-L-lysine-procollagen -> UDP + 1,2-D-glucosyl-5-D-(galactosyloxy)-L-lysine-procollagen (acetic acid-soluble bovine tendon collagen; product: product is glucosylgalactosylhydroxylysine-collagen); Homo sapiens [Smith 1977]
- UDP-glucose + 5-(D-galactosyloxy)-L-lysine-procollagen -> UDP + 1,2-D-glucosyl-5-D-(galactosyloxy)-L-lysine-procollagen (acetic acid-soluble collagen from alkali-treated calf arterial tissue); Bos taurus [Henkel 1975]
- UDP-glucose + 5-(D-galactosyloxy)-L-lysine-procollagen -> UDP + 1,2-D-glucosyl-5-D-(galactosyloxy)-L-lysine-procollagen (calf skin collagen); Cavia porcellus [Bosmann 1968]
- UDP-glucose + 5-(D-galactosyloxy)-L-lysine-procollagen -> UDP + 1,2-D-glucosyl-5-D-(galactosyloxy)-L-lysine-procollagen (calf skin collagen; product: product is glucosylgalactosylhydroxylysine-collagen); Homo sapiens [Carnicero 1981]
- UDP-glucose + 5-(D-galactosyloxy)-L-lysine-procollagen -> UDP + 1,2-D-glucosyl-5-D-(galactosyloxy)-L-lysine-procollagen (calf skin gelatin); Homo sapiens, Caenorhabditis elegans, Rattus norvegicus, Gallus gallus [Wang 2002a, Chang 1982, Anttinen 1976, Myllylä 1977]
- UDP-glucose + 5-(D-galactosyloxy)-L-lysine-procollagen -> UDP + 1,2-D-glucosyl-5-D-(galactosyloxy)-L-lysine-procollagen (calf skin gelatin; product: product is glucosylgalactosylhydroxylysine-collagen); Homo sapiens, Gallus gallus, Caenorhabditis elegans [Carnicero 1981, Myllylä 1975, Myllylä 1976, Anttinen 1978, Wang 2002b]
- UDP-glucose + 5-(D-galactosyloxy)-L-lysine-procollagen -> UDP + 1,2-D-glucosyl-5-D-(galactosyloxy)-L-lysine-procollagen (citrate-soluble guinea pig skin collagen); Cavia porcellus [Butler 1966, Bosmann 1968]
- UDP-glucose + 5-(D-galactosyloxy)-L-lysine-procollagen -> UDP + 1,2-D-glucosyl-5-D-(galactosyloxy)-L-lysine-procollagen (denatured citrate-soluble calf skin collagen is the best substrate, its alpha1-chain and beta12-component are also acceptors, but with lower affinity); Bos taurus [Henkel 1975]
- UDP-glucose + 5-(D-galactosyloxy)-L-lysine-procollagen -> UDP + 1,2-D-glucosyl-5-D-(galactosyloxy)-L-lysine-procollagen (enzyme recognizes probably not only the carbohydrate side chains but also the primary structure of collagen; product: product is glucosylgalactosylhydroxylysine-collagen); Homo sapiens [Smith 1977]
- UDP-glucose + 5-(D-galactosyloxy)-L-lysine-procollagen -> UDP + 1,2-D-glucosyl-5-D-(galactosyloxy)-L-lysine-procollagen (galactosylhydroxylysine bound in purified alpha1-chain of chicken skin collagen; product: product is glucosylgalactosylhydroxylysine-collagen); Homo sapiens [Smith 1977]
- UDP-glucose + 5-(D-galactosyloxy)-L-lysine-procollagen -> UDP + 1,2-D-glucosyl-5-D-(galactosyloxy)-L-lysine-procollagen (glucosyl-acceptors: ichthyocol, ichthyocol glycopeptides obtained by collagenase digestion, bovine glomerular basement membrane; product: product is glucosylgalactosylhydroxylysine-collagen); Homo sapiens [Carnicero 1981]
- UDP-glucose + 5-(D-galactosyloxy)-L-lysine-procollagen -> UDP + 1,2-D-glucosyl-5-D-(galactosyloxy)-L-lysine-procollagen (heat-denatured citrate-soluble rat skin collagen); Gallus gallus, Homo sapiens [Kivirikko 1982, Rautavuoma 2002, Risteli 1976, Anttinen 1976, Myllylä 1977]
- UDP-glucose + 5-(D-galactosyloxy)-L-lysine-procollagen -> UDP + 1,2-D-glucosyl-5-D-(galactosyloxy)-L-lysine-procollagen (heat-denatured citrate-soluble rat skin collagen; product: product is glucosylgalactosylhydroxylysine-collagen); Gallus gallus [Myllylä 1976, Anttinen 1978, Myllylä 1979]
- UDP-glucose + 5-(D-galactosyloxy)-L-lysine-procollagen -> UDP + 1,2-D-glucosyl-5-D-(galactosyloxy)-L-lysine-procollagen (heat-denatured gelatinized calf skin collagen); Gallus gallus, Rattus norvegicus [Kivirikko 1982]
- UDP-glucose + 5-(D-galactosyloxy)-L-lysine-procollagen -> UDP + 1,2-D-glucosyl-5-D-(galactosyloxy)-L-lysine-procollagen (heat-denatured gelatinized calf skin collagen; product: product is glucosylgalactosylhydroxylysine-collagen); Rattus norvegicus [Han 1995]
- UDP-glucose + 5-(D-galactosyloxy)-L-lysine-procollagen -> UDP + 1,2-D-glucosyl-5-D-(galactosyloxy)-L-lysine-procollagen (high specificity for galactosylhydroxylysine; product: product is glucosylgalactosylhydroxylysine-collagen); Gallus gallus [Anttinen 1978]
- UDP-glucose + 5-(D-galactosyloxy)-L-lysine-procollagen -> UDP + 1,2-D-glucosyl-5-D-(galactosyloxy)-L-lysine-procollagen (highly specific); Gallus gallus, Cavia porcellus, Homo sapiens, Rattus norvegicus, Bos taurus [Kivirikko 1982, Bosmann 1968]
- UDP-glucose + 5-(D-galactosyloxy)-L-lysine-procollagen -> UDP + 1,2-D-glucosyl-5-D-(galactosyloxy)-L-lysine-procollagen (incomplete hexasaccharide chains of bovine Achilles tendon collagen, glucosyl residues removed by mild acid hydrolysis; product: product is glucosylgalactosylhydroxylysine-collagen); Homo sapiens [Barber 1971]
- UDP-glucose + 5-(D-galactosyloxy)-L-lysine-procollagen -> UDP + 1,2-D-glucosyl-5-D-(galactosyloxy)-L-lysine-procollagen (non-functional substrates, such as alpha1-glycoprotein and fetuin can replace collagen to some extent); Cavia porcellus [Bosmann 1968]
- UDP-glucose + 5-(D-galactosyloxy)-L-lysine-procollagen -> UDP + 1,2-D-glucosyl-5-D-(galactosyloxy)-L-lysine-procollagen (ordered binding of Mn2+, UDP-glucose and collagen at low Mn2+ concentration and of two Mn2+, UDP-glucose and collagen at high Mn2+ concentration); Gallus gallus [Kivirikko 1982]
- UDP-glucose + 5-(D-galactosyloxy)-L-lysine-procollagen -> UDP + 1,2-D-glucosyl-5-D-(galactosyloxy)-L-lysine-procollagen (ordered binding of Mn2+, UDP-glucose and collagen at low Mn2+ concentration and of two Mn2+, UDP-glucose and collagen at high Mn2+ concentration; product: product is glucosylgalactosylhydroxylysine-collagen); Gallus gallus [Myllylä 1979]
- UDP-glucose + 5-(D-galactosyloxy)-L-lysine-procollagen -> UDP + 1,2-D-glucosyl-5-D-(galactosyloxy)-L-lysine-procollagen (peptides prepared by collagenase-digestion from bovine Achilles tendon collagen); Gallus gallus [Risteli 1976, Anttinen 1976]
- UDP-glucose + 5-(D-galactosyloxy)-L-lysine-procollagen -> UDP + 1,2-D-glucosyl-5-D-(galactosyloxy)-L-lysine-procollagen (peptides prepared by collagenase-digestion from bovine Achilles tendon collagen; product: product is glucosylgalactosylhydroxylysine-collagen); Gallus gallus [Myllylä 1975]
- UDP-glucose + 5-(D-galactosyloxy)-L-lysine-procollagen -> UDP + 1,2-D-glucosyl-5-D-(galactosyloxy)-L-lysine-procollagen (peptides prepared from citrate-soluble rat skin collagen); Gallus gallus [Risteli 1976]
- UDP-glucose + 5-(D-galactosyloxy)-L-lysine-procollagen -> UDP + 1,2-D-glucosyl-5-D-(galactosyloxy)-L-lysine-procollagen (requires UDP-glucose as glucosyl donor and acceptor protein with terminal galactose residues); Bos taurus [Henkel 1975]
- UDP-glucose + 5-(D-galactosyloxy)-L-lysine-procollagen -> UDP + 1,2-D-glucosyl-5-D-(galactosyloxy)-L-lysine-procollagen (requires enzyme-Mn2+ for the binding of the substrate and co-substrate); Gallus gallus [Anttinen 1976]
- UDP-glucose + 5-(D-galactosyloxy)-L-lysine-procollagen -> UDP + 1,2-D-glucosyl-5-D-(galactosyloxy)-L-lysine-procollagen (sequential ordered mechanism, substrates are bound in the following order: Mn2+, collagen and UDP-glucose); Gallus gallus [Bortolato 1992]
- UDP-glucose + 5-(D-galactosyloxy)-L-lysine-procollagen -> UDP + 1,2-D-glucosyl-5-D-(galactosyloxy)-L-lysine-procollagen (specific for collagen); Gallus gallus [Bortolato 1992]
- UDP-glucose + 5-(D-galactosyloxy)-L-lysine-procollagen -> UDP + 1,2-D-glucosyl-5-D-(galactosyloxy)-L-lysine-procollagen (specific for collagen; product: product is glucosylgalactosylhydroxylysine-collagen); Gallus gallus, Homo sapiens [Anttinen 1978, Barber 1971]
- UDP-glucose + 5-(D-galactosyloxy)-L-lysine-procollagen -> UDP + 1,2-D-glucosyl-5-D-(galactosyloxy)-L-lysine-procollagen (tendon collagen); Cavia porcellus [Bosmann 1968]
- UDP-glucose + asialo alpha 1-glycoprotein -> ? (non-functional substrates, such as alpha1-glycoprotein and fetuin can replace collagen to some extent, poor substrate); Cavia porcellus [Bosmann 1968]
- UDP-glucose + asialo alpha 1-glycoprotein -> ? (sialic acid-free alpha1-acid glycoprotein of human serum, 1/50 of affinity of citrate-soluble calf skin collagen); Bos taurus [Henkel 1975]
- UDP-glucose + calf skin gelatin -> ?; Homo sapiens [Wang 2012]
- UDP-glucose + D-galactosylhydroxylysine -> UDP + 1,2-D-glucosyl-D-galactosylhydroxylysine (galactosylhydroxylysine purified from marine sponge collagen); Homo sapiens [Smith 1977]
- UDP-glucose + D-galactosylhydroxylysine -> UDP + 1,2-D-glucosyl-D-galactosylhydroxylysine (good substrate); Homo sapiens [Carnicero 1981]
- UDP-glucose + D-galactosylhydroxylysine -> UDP + 1,2-D-glucosyl-D-galactosylhydroxylysine (in vitro); Gallus gallus, Homo sapiens [Kivirikko 1982, Carnicero 1981, Anttinen 1976, Leunis 1980, Smith 1977]
- UDP-glucose + D-galactosylsphingosine -> UDP + 1,2-D-glucosyl-D-galactosylsphingosine (good acceptor); Gallus gallus [Kivirikko 1982]
- UDP-glucose + D-galactosylsphingosine -> UDP + 1,2-D-glucosyl-D-galactosylsphingosine (in vitro); Gallus gallus [Kivirikko 1982, Anttinen 1978]
- UDP-glucose + fetuin minus sialic acid, galactose and N-acetylglucosamine -> ? (7% as effective as glucose-free bovine Achilles tendon collagen); Homo sapiens [Barber 1971]
- UDP-glucose + fetuin minus sialic acid, galactose and N-acetylglucosamine -> ? (non-functional substrates, such as alpha1-glycoprotein minus sialic acid and fetuin can replace collagen to some extent, poor substrate, fetuin minus sialic acid and galactose is a better substrate than fetuin); Cavia porcellus [Bosmann 1968]
- UDP-glucose + ichthyocol -> ? (fish collagen prepared from carp swim bladder, ichthyocol glycopeptides prepared by collagenase digestion are better substrates than native ichthyocol, better substrate than calf skin collagen); Homo sapiens [Carnicero 1981]
- UDP-glucose + transferrin minus Fe3+ and sialic acid -> ? (7% as effective as glucose-free bovine Achilles tendon collagen); Homo sapiens [Barber 1971]

Metals and ions:
- not activated by Ca2+; Gallus gallus, Homo sapiens [Myllylä 1979, Smith 1977]
- not activated by Cd2+; Homo sapiens, Gallus gallus [Carnicero 1981, Myllylä 1979, Barber 1971, Smith 1977]
- not activated by Co2+; Homo sapiens [Carnicero 1981]
- not activated by Fe2+; Homo sapiens, Gallus gallus [Carnicero 1981, Myllylä 1975]
- not activated by Fe3+; Gallus gallus, Homo sapiens [Myllylä 1979, Barber 1971]
- not activated by Mg2+; Gallus gallus [Myllylä 1979]
- not activated by Na+, K+, Ba2+; Homo sapiens [Barber 1971]
- not activated by Ni2+; Homo sapiens, Gallus gallus [Carnicero 1981, Myllylä 1975, Myllylä 1979]
- not activated by Zn2+, Cu2+; Homo sapiens, Gallus gallus [Carnicero 1981, Myllylä 1975, Myllylä 1979, Barber 1971, Smith 1977]
- Ca2+ (10 mM, effectively substitutes for Mn2+); Homo sapiens [Carnicero 1981]
- Ca2+ (26% as effective as Mn2+); Gallus gallus [Myllylä 1975]
- Ca2+ (50-60% as effective as Mn2+); Bos taurus [Henkel 1975]
- Ca2+ (Mn2+ is the most effective metal cofactor, partial replacement with Co2+, Mg2+ and Ca2+); Gallus gallus [Myllylä 1976]
- Ca2+ (activates, 20% as effective as Mn2+); Homo sapiens [Barber 1971]
- Ca2+ (activates, Mn2+ is most efficient, followed by Co2+, Mg2+ and Ca2+); Cavia porcellus [Bosmann 1968]
- Ca2+ (activation, 10 mM); Gallus gallus [Myllylä 1976]
- Co2+; Gallus gallus, Cavia porcellus, Homo sapiens, Rattus norvegicus, Bos taurus [Kivirikko 1982]
- Co2+ (32-33% as effective as Mn2+); Gallus gallus [Myllylä 1975, Myllylä 1976]
- Co2+ (64% as effective as Mn2+); Homo sapiens [Smith 1977]
- Co2+ (Mn2+ is the most effective metal cofactor, partial replacement with Co2+, Mg2+ and Ca2+, optimal concentration: 2.5 mM); Gallus gallus [Myllylä 1976]
- Co2+ (activates at low but inhibits at high concentrations, optimal concentration: 0.3 mM, 80% as effective as 0.01 mM Mn2+); Gallus gallus [Myllylä 1979]
- Co2+ (activates, 20% as effective as Mn2+); Homo sapiens [Barber 1971]
- Co2+ (activates, Mn2+ is most efficient, followed by Co2+, Mg2+ and Ca2+); Cavia porcellus [Bosmann 1968]
- Fe2+; Cavia porcellus, Homo sapiens, Rattus norvegicus, Bos taurus [Kivirikko 1982]
- Fe2+ (activation); Gallus gallus [Kivirikko 1982]
- Fe2+ (also in the presence of Mn2+, at low concentration); Gallus gallus [Kivirikko 1982]
- Fe2+ (contributes to the overall enzyme stabilization, enzymatic activity peaks at 25 microM Fe2+); Homo sapiens [Scietti 2018]
- Fe2+ (optimal concentration: 0.03 mM, activates at low but inhibits at high concentrations); Gallus gallus [Myllylä 1979]
- Mg2+ (14% as effective as Mn2+); Homo sapiens [Smith 1977]
- Mg2+ (38% as effective as Mn2+); Homo sapiens [Carnicero 1981]
- Mg2+ (50-60% as effective as Mn2+); Bos taurus [Henkel 1975]
- Mg2+ (Mn2+ is the most effective metal cofactor, partial replacement with Co2+, Mg2+ and Ca2+, optimal concentration: 30 mM); Gallus gallus [Myllylä 1976]
- Mg2+ (activates, Mn2+ is most efficient, followed by Co2+, Mg2+ and Ca2+); Cavia porcellus [Bosmann 1968]
- Mg2+ (activates, about 20% as effective as Mn2+); Gallus gallus, Homo sapiens [Myllylä 1975, Barber 1971]
- Mn2+; Homo sapiens, Gallus gallus, Rattus norvegicus [Wang 2002a, Bortolato 1992, Bortolato 1991, Chang 1982, Anttinen 1978, Myllylä 1977]
- Mn2+ (0.01 mM); Gallus gallus [Myllylä 1979]
- Mn2+ (0.2-2.0 mM); Gallus gallus [Kivirikko 1982]
- Mn2+ (10 mM); Gallus gallus, Bos taurus [Myllylä 1975, Myllylä 1976, Henkel 1975]
- Mn2+ (10-15 mM); Homo sapiens [Leunis 1980]
- Mn2+ (15 mM); Homo sapiens [Barber 1971]
- Mn2+ (25-80 mM: optimal concentration for free galactosylhydroxylysine as acceptor, 2 mM: optimal concentration for galactosylhydroxylysine bound in purified alpha1-chain of chicken skin collagen as acceptor, soluble enzyme is inhibited above 50 mM); Homo sapiens [Smith 1977]
- Mn2+ (5 mM); Homo sapiens [Carnicero 1981]
- Mn2+ (activates, 2 Mn2+-ions bound per enzyme molecule, mechanism); Gallus gallus, Cavia porcellus, Homo sapiens, Rattus norvegicus, Bos taurus [Kivirikko 1982, Myllylä 1979]
- Mn2+ (activates, Mn2+ is most efficient, followed by Co2+, Mg2+ and Ca2+); Cavia porcellus [Bosmann 1968]
- Mn2+ (most effective metal cofactor); Gallus gallus, Homo sapiens [Myllylä 1975, Myllylä 1976, Smith 1977]
- Mn2+ (partial replacement of Mn2+ with Co2+, Mg2+ and Ca2+, enzyme-Mn2+ is required for the binding of the substrate and co-substrate); Gallus gallus [Myllylä 1976]
- Mn2+ (requirement); Gallus gallus, Cavia porcellus, Homo sapiens, Rattus norvegicus, Bos taurus [Kivirikko 1982, Carnicero 1981, Risteli 1976, Myllylä 1975, Myllylä 1976, Henkel 1975, Myllylä 1979, Anttinen 1976, Barber 1971, Smith 1977]
- Ni2+ (activates, soluble enzyme); Homo sapiens [Smith 1977]

References:
[Kivirikko 1982] Kivirikko, K.I.; Myllylä, R. Posttranslational enzymes in the biosynthesis of collagen: intracellular enzymes (1982), Methods Enzymol., 82, 245-304.
[Rautavuoma 2002] Rautavuoma, K.; Takaluoma, K.; Passoja, K.; Pirskanen, A.; Kvist, A.P.; Kivirikko, K.I.; Myllyharju, J. Characterization of three fragments that constitute the monomers of the human lysyl hydroxylase isoenzymes 1-3: The 30-kDa N-terminal fragment is not required for lysyl hydroxylase activity (2002), J. Biol. Chem., 277, 23084-23091.
[Wang 2002a] Wang, C.; Risteli, M.; Heikkinen, J.; Hussa, A.K.; Uitto, L.; Myllyla, R. Identification of amino acids important for the catalytic activity of the collagen glucosyltransferase associated with the multifunctional lysyl hydroxylase 3 (LH3) (2002), J. Biol. Chem., 277, 18568-18573.
[Carnicero 1981] Carnicero, H.H.; Adamany, A.M.; Englard, S. Collagen glucosyl- and galactosyltransferases of cultured human fetal lung fibroblasts (1981), Arch. Biochem. Biophys., 210, 678-690.
[Risteli 1976] Risteli, L.; Myllylä, R.; Kivirikko, K.I. Affinity chromatography of collagen glycosyltransferases on collagen linked to agarose (1976), Eur. J. Biochem., 67, 197-202.
[Myllylä 1975] Myllylä, R.; Risteli, L.; Kivirikko, K.I. Assay of collagen-galactosyltransferase and collagen-glucosyltransferase activities and preliminary characterization of enzymic reactions with transferases from chick-embryo cartilage (1975), Eur. J. Biochem., 52, 401-410.
[Butler 1966] Butler, W.T.; Cunningham, L.W. Evidence for the linkage of a disaccharide to hydroxylysine in tropocollagen (1966), J. Biol. Chem., 241, 3882-3888.
[Bosmann 1968] Bosmann, H.B.; Eylar, E.H. Attachment of carbohydrate to collagen. Isolation, purification and properties of the glucosyl transferase (1968), Biochem. Biophys. Res. Commun., 30, 89-94.
[Bortolato 1992] Bortolato, M.; Radisson, J.; Azzar, G.; Got, R. Studies on the mechanism of different collagen glucosyltransferase reactions (Golgi apparatus, smooth endoplasmic reticulum, rough endoplasmic reticulum) in chick embryo liver (1992), Int. J. Biochem., 24, 243-248.
[Bortolato 1991] Bortolato, M.; Azzar, G.; Farjanel, J.; Got, R. Solubilization of UDP-glucose collagen glucosyltransferase activities from chick embryo liver: Golgi apparatus, smooth and rough endoplasmic reticulum (1991), Int. J. Biochem., 23, 897-900.
[Chang 1982] Chang, A.Y.; Noble, R.E. Carminic acid, a non-competitive inhibitor of kidney UDP-glucose:galactosylhydroxylysine-collagen glucosyltransferase (1982), Int. J. Biochem., 14, 691-694.
[Myllylä 1976] Myllylä, R.; Risteli, L.; Kivirikko, K.I. Collagen glucosyltransferase. Partial purification and characterization of the enzyme from whole chick embryos and chick-embryo cartilage (1976), Eur. J. Biochem., 61, 59-67.
[Henkel 1975] Henkel, W.; Buddecke, E. Purification and properties of UDP-glucose galactosylhydroxylysine collagen glucosyltransferase (EC 2.4.1.?) from bovine arterial tissue (1975), Hoppe-Seyler's Z. Physiol. Chem., 356, 921-928.
[Anttinen 1978] Anttinen, H.; Myllylä, R.; Kivirikko, K.I. Further characterization of galactosylhydroxylysyl glucosyltransferase from chick embryos. Amino acid composition and acceptor specificity (1978), Biochem. J., 175, 737-742.
[Myllylä 1979] Myllylä, R.; Anttinen, H.; Kivirikko, K.I. Metal activation of galactosylhydroxylysyl glucosyltransferase, an intracellular enzyme of collagen biosynthesis (1979), Eur. J. Biochem., 101, 261-269.
[Anttinen 1976] Anttinen, H.; Kivirikko, K.I. Affinity chromatography of collagen glucosyltransferase on a UDP-glucose derivative coupled to agarose (1976), Biochim. Biophys. Acta, 429, 750-758.
[Myllylä 1977] Myllylä, R.; Anttinen, H.; Risteli, L.; Kivirikko, K.I. Isolation of collagen glucosyltransferase as a homogeneous protein from chick embryos (1977), Biochim. Biophys. Acta, 480, 113-121.
[Barber 1971] Barber, A.J.; Jamieson, G.A. Platelet collagen adhesion characterization of collagen glucosyltransferase of plasma membranes of human blood platelets (1971), Biochim. Biophys. Acta, 252, 533-545.
[Leunis 1980] Leunis, J.C.; Smith, D.F.; Nwokoro, N.; Fishback, B.L.; Wu, C.; Jamieson, G.A. The distribution of collagen:glucosyltransferase in human blood cells and plasma (1980), Biochim. Biophys. Acta, 611, 79-86.
[Smith 1977] Smith, D.F.; Wu, C.; Jamieson, G.A. Characterization of human platelet UDPglucose-collagen glucosyltransferase using a new rapid assay (1977), Biochim. Biophys. Acta, 483, 263-278.
[Han 1995] Han, X.; Karpakka, J.; Kainulainen, H.; Takala, T.E.S. Effects of streptozotocin-induced diabetes, physical training and their combination on collagen biosynthesis in rat skeletal muscle (1995), Acta Physiol. Scand., 155, 9-16.
[Wang 2002b] Wang, C.; Luosujärvi, H.; Heikkinen, J.; Risteli, M.; Uitto, L.; Myllylä, R. The third activity for lysyl hydroxylase 3: galactosylation of hydroxylysyl residues in collagens in vitro (2002), Matrix Biol., 21, 559-566.
[Ruotsalainen 2001] Ruotsalainen, H.; Vanhatupa, S.; Tampio, M.; Sipilä, L.; Valtavaara, M.; Myllylä, R. Complete genomic structure of mouse lysyl hydroxylase 2 and lysyl hydroxylase 3/collagen glucosyltransferase (2001), Matrix Biol., 20, 137-146.
[Ruotsalainen 2006] Ruotsalainen, H.; Sipilae, L.; Vapola, M.; Sormunen, R.; Salo, A.M.; Uitto, L.; Mercer, D.K.; Robins, S.P.; Risteli, M.; Aszodi, A.; Faessler, R.; Myllylae, R. Glycosylation catalyzed by lysyl hydroxylase 3 is essential for basement membranes (2006), J. Cell Sci., 119, 625-635.
[Salo 2006] Salo, A.M.; Wang, C.; Sipilae, L.; Sormunen, R.; Vapola, M.; Kervinen, P.; Ruotsalainen, H.; Heikkinen, J.; Myllylae, R. Lysyl hydroxylase 3 (LH3) modifies proteins in the extracellular space, a novel mechanism for matrix remodeling (2006), J. Cell. Physiol., 207, 644-653.
[Salo 2008] Salo, A.M.; Cox, H.; Farndon, P.; Moss, C.; Grindulis, H.; Risteli, M.; Robins, S.P.; Myllylae, R. A connective tissue disorder caused by mutations of the lysyl hydroxylase 3 gene (2008), Am. J. Hum. Genet., 83, 495-503.
[Risteli 2009] Risteli, M.; Ruotsalainen, H.; Salo, A.M.; Sormunen, R.; Sipilae, L.; Baker, N.L.; Lamande, S.R.; Vimpari-Kauppinen, L.; Myllylae, R. Reduction of lysyl hydroxylase 3 causes deleterious changes in the deposition and organization of extracellular matrix (2009), J. Biol. Chem., 284, 28204-28211.
[Wang 2009] Wang, C.; Kovanen, V.; Raudasoja, P.; Eskelinen, S.; Pospiech, H.; Myllylae, R. The glycosyltransferase activities of lysyl hydroxylase 3 (LH3) in the extracellular space are important for cell growth and viability (2009), J. Cell. Mol. Med., 13, 508-521.
[Sricholpech 2012] Sricholpech, M.; Perdivara, I.; Yokoyama, M.; Nagaoka, H.; Terajima, M.; Tomer, K.B.; Yamauchi, M. Lysyl hydroxylase 3-mediated glucosylation in type I collagen: molecular loci and biological significance (2012), J. Biol. Chem., 287, 22998-23009.
[Wang 2012] Wang, C.; Ristiluoma, M.M.; Salo, A.M.; Eskelinen, S.; Myllylae, R. Lysyl hydroxylase 3 is secreted from cells by two pathways (2012), J. Cell. Physiol., 227, 668-675.
[Tsukamoto 2013] Tsukamoto, H.; Yokoyama, Y.; Suzuki, T.; Mizuta, S.; Yoshinaka, R.; Akahane, Y. Cloning and expression of cDNA encoding lysyl hydroxylase 1, 2 and 3 in tiger puffer Takifugu rubripes (2013), Comp. Biochem. Physiol. B, 166, 123-132.
[Dayer 2015] Dayer, C.; Stamenkovic, I. Recruitment of matrix metalloproteinase-9 (MMP-9) to the fibroblast cell surface by lysyl hydroxylase 3 (lh3) triggers transforming growth factor-beta (TGF-beta) activation and fibroblast differentiation (2015), J. Biol. Chem., 290, 13763-13778.
[Watt 2015] Watt, S.A.; Dayal, J.H.; Wright, S.; Riddle, M.; Pourreyron, C.; McMillan, J.R.; Kimble, R.M.; Prisco, M.; Gartner, U.; Warbrick, E.; McLean, W.H.; Leigh, I.M.; McGrath, J.A.; Salas-Alanis, J.C.; Tolar, J.; South, A.P. Lysyl hydroxylase 3 localizes to epidermal basement membrane and is reduced in patients with recessive dystrophic epidermolysis bullosa (2015), PLoS ONE, 10, e0137639.
[Risteli 2014] Risteli, M.; Ruotsalainen, H.; Bergmann, U.; Venkatraman Girija, U.; Wallis, R.; Myllylae, R. Lysyl hydroxylase 3 modifies lysine residues to facilitate oligomerization of mannan-binding lectin (2014), PLoS ONE, 9, e113498.
[Scietti 2018] Scietti, L.; Chiapparino, A.; De Giorgi, F.; Fumagalli, M.; Khoriauli, L.; Nergadze, S.; Basu, S.; Olieric, V.; Cucca, L.; Banushi, B.; Profumo, A.; Giulotto, E.; Gissen, P.; Forneris, F. Molecular architecture of the multifunctional collagen lysyl hydroxylase and glycosyltransferase LH3 (2018), Nat. Commun., 9, 3163 .